ginkgolide A
Rattus norvegicus, Comparative Toxicogenomics Database, MeSH C477042

Ginkgolide A results in increased expression of mRNA:
- Cyp3a18, Cyp3a2, Cyp3a23-3a1 (PMID 16258077)
- Cyp1a2 (PMID 18421621)

Ginkgolide A results in increased activity of protein:
- Cyp1a2 (PMID 18421621)
- Cyp3a23-3a1 (PMID 17045319)
